A biochemical reaction

[Equation]
Starch + H2O <=> Dextrin + Starch

[Compounds]
H2O (C00001, H2O)
Starch (C00369, (C12H20O10)n)
Dextrin (C00721, (C12H20O10)n)

The reaction described above: 1,4-alpha-D-glucan glucanohydrolase
KEGG reaction R02108

[Enzymes]
alpha-amylase (EC 3.2.1.1)

[Orthologs]
alpha-amylase (AMY, amyA, K01176): human 124905666, 124905668, 128966568, 128966570, AMY1A, AMY1B, AMY1C, AMY2A, AMY2B; Arabidopsis AMY3, AMY2, AMY1; E. coli amyA, malS
maltose alpha-D-glucosyltransferase / alpha-amylase (treS, K05343)
alpha-amylase (K07405)

[Comment]
Same as: R06209
